Predicted human protein complexes, hu.MAP 2.0, confidence level 5 of 5 (1 is the highest)

Complex 05463: KPNA3, KPNA4
Complex 05464: PCDH1, RNF14
Complex 05465: MIEF1, MAOA
Complex 05467: CACNA2D2, COL6A2, PTPRK, PTPRU
Complex 05470: SLC25A18, SLC25A22, TIMM17B, CCDC47, WDTC1
Complex 05471: ALDH8A1, COL4A3, CLYBL, ITSN1, AGXT, NAGA, GCAT, CAT
Complex 05477: PPFIBP2, SNAP29, CRABP2, TRAF3, VPS51, VPS50, VPS52, VPS53, VPS54, EIPR1, DHH
Complex 05482: LRRC58, TXNRD1, COPZ2, CDO1
Complex 05483: ARHGAP42, ANKS1A, GRID1, TNS3, DEF6
Complex 05485: IL1F10, DLGAP4, RMDN1, HSPE1, PTGR1, MAT2B, FABP4, OAZ3, ODC1, RGN
Complex 05488: LYRM4, NFS1, CDNF, GPX7, GAK
Complex 05489: ARL1, ARF4
Complex 05495: EPHA10, EFNA5, EPHA8, EPHA7, EPHA3
Complex 05496: RAPGEF5, ANK2, ANK1, CHL1
Complex 05498: SELENOH, HOXA10, ARIH1
Complex 05499: SPECIALin_UniProt_but_no_gene, IL13RA2, STOML1, MTNAP1, ENDOD1, TSHZ3, UCP2
Complex 05503: MT-ATP8, MT-ATP6, ATP5F1E, ATP5F1D, TAS2R41, DNAJC28, ATP5ME, ATP5PF, ATP5MG, ATP5PB, ATP5PO, ATP5PD, HM13, PIGM
Complex 05505: TMEM132A, ARHGAP19, ZBTB33, MAD2L2, CLSTN1, IFNGR1, CILP2, BMPER, SHLD2, DEFA5
Complex 05507: FIGNL1, RAD51, JPT2, DMC1
Complex 05510: MAP2K5, MAP3K3, MAP3K2, TRAF7, MAPK7, NLRP8
Complex 05514: C12orf57, YJEFN3, ETFRF1, ACMSD, RHEB, ETFB, NAXD
Complex 05515: AKAP17A, HIRIP3, ARGLU1, DHX40, NSRP1, PHRF1, RBM23, CCNL1, JMJD6, CLK4
Complex 05516: SLC9A1, GALNT7
Complex 05522: ANGPTL7, FAM217B, ADAMTS4, TFAP4, PEX5, NEU2
Complex 05525: APOBEC3F, RBMXL1, TTC31, APOBEC3D
Complex 05526: S100A10, MCCC2, PRDX1, MCCC1, GFM1
Complex 05533: COL8A2, COL5A1, COL2A1
Complex 05537: TMPRSS11B, SLC38A7, ZDHHC6, ADAM33, LRRC27, ICAM4, MPPE1, HMOX1
Complex 05539: DNAJB2, DNAJB8, RLIM
Complex 05540: NR1H3, PDE8A
Complex 05541: COLEC10, CD79B, PLAA, NF1
Complex 05545: RIPPLY1, RIPPLY3, RIPPLY2, MYBPC2, MYL11, TBX20, MYOM1, TLE2, TLE5, TLE3, TLE4, TLE1
Complex 05546: EPB41L4B, TSNARE1, KLHL11, ZBTB21, ZFP91, CASQ2, FBXW8, ABTB1, ASB1, DAXX
Complex 05548: KLHL42, KCTD6, UBE2M, NAE1, UBA3
Complex 05551: CDC42BPG, FAM167A, CARD10, TSGA10, CNTRL
Complex 05557: AMMECR1L, PGGT1B, MACF1, HEYL, FNTA
Complex 05558: RABGAP1L, SNTB2, PXDC1
Complex 05564: COL12A1, COL14A1, COL4A1, TIMP1, MMP9, MMP2
Complex 05568: ALDH9A1, HNRNPLL, ARPC1A, ACTR3B, STXBP1, ARPC5L, ARPC1B, CHURC1, CCDC25, FERMT2, ACTR3, RPAP1, ARPC4, ARPC2, PDZD2, ARPC5, ESRP2, LIMK2, ACTR2, SETD2, EFHD2, ARPC3, DOCK7, PPAT, DIS3, DPH2, TBX3, DXO
Complex 05570: RAB7A, RAB5C, RAB5A, GNAT3, RAP1B, RAB5B, TPX2, SSR2, RPN1